Organism: Homo sapiens

Function:
Enhances the phosphorylation and activation of AKT1, AKT2 and AKT3. Promotes nuclear translocation of AKT1. Enhances cell proliferation, stabilizes mitochondrial membrane potential and promotes cell survival.

Enzyme or complex: TCL1(homotrimer) complex (T-cell leukemia/lymphoma protein 1A, TCL1A, UniProt P56279)